# K+:H+ antiporter modulator KhtS
KEGG ortholog K26733
Symbol: khtS

Functional classification
KEGG Orthology (KO) > Brite Hierarchies > Protein families: signaling and cellular processes > Transporters
Transporters > Other transporters > Electrochemical potential-driven transporters

Genes in model organisms
Bacillus subtilis subsp. subtilis 168: khtS

References
Chandrangsu P et al. Methylglyoxal resistance in Bacillus subtilis: contributions of bacillithiol-dependent and independent pathways. Mol Microbiol 91:706-15 (2014) doi:10.1111/mmi.12489
Fujisawa M et al. Modulation of the K+ efflux activity of Bacillus subtilis YhaU by YhaT and the C-terminal region of YhaS. FEMS Microbiol Lett 231:211-7 (2004) doi:10.1016/S0378-1097(03)00959-5
